Organism: Homo sapiens
EC: 2.3.1.-

Function
Has transacylase and calcium-independent phospholipase A2 activity. Catalyzes the formation of 1-O-acyl-N-acetylsphingosine and the concomitant release of a lyso-phospholipid (By similarity). May have weak lysophospholipase activity.

Reactions catalysed
LysoPC(16:0/0:0) => CDP-Choline
LysoPE(16:0/0:0) => Glycerylphosphorylethanolamine

Enzyme or complex: Group XV phospholipase A2 (PLA2G15, UniProt Q8NCC3)